Relations of Homo sapiens CDC42BPA in PhosphoSitePlus, through Pathway Commons

CDC42BPA controls phosphorylation of MYL9 [PMID 3036866, 3839510, 10092231, 10514500, 10704379, 11146558 and 72 more].